Fumitremorgin C (cpd31223) in ModelSEED biochemistry

formula C22H25N3O3, charge 0, mass 379.1896; SMILES COc1ccc2c3c([nH]c2c1)[C@H](C=C(C)C)N1C(=O)[C@@H]2CCCN2C(=O)[C@@H]1C3; InChIKey DBEYVIGIPJSTOR-FHWLQOOXSA-N

Synonyms: (5aS,12S,14aS)-9-methoxy-12-(2-methylprop-1-en-1-yl)-1,2,3,5a,6,11,12,14a-octahydro-5H,14H-pyrrolo[1'',2'':4',5']pyrazino[1',2':1,6]pyrido[3,4-b]indole-5,14-dione; tryptoquivaline

KEGG C20604; MetaCyc CPD-15266; ChEBI 72763

Formed in:
- NADPH + O2 + H+ + Tryprostatin A => 2 H2O + NADP + Fumitremorgin C (rxn40220, EC 1.14.21.10)
- O2 + Reduced flavin + Tryprostatin A <=> 2 H2O + H+ + Flavin + Fumitremorgin C (rxn41758, EC 1.14.19.71)
- demethoxyfumitremorgin C => Fumitremorgin C (rxn41848)
- O2 + Tryprostatin A + reduced [NADPH--hemoprotein reductase] <=> 2 H2O + H+ + Fumitremorgin C + oxidized [NADPH--hemoprotein reductase] (rxn50448)
Consumed in:
- 2 NADPH + 2 O2 + 2 H+ + Fumitremorgin C => 2 H2O + 2 NADP + 12alpha,13alpha-Dihydroxyfumitremorgin C (rxn40219, EC 1.14.13.177)
- 2 O2 + 2 Reduced flavin + Fumitremorgin C <=> 2 H2O + 2 H+ + 2 Flavin + 12alpha,13alpha-Dihydroxyfumitremorgin C (rxn48048, EC 1.14.14.119)
- 2 O2 + Fumitremorgin C + 2 reduced [NADPH--hemoprotein reductase] <=> 2 H2O + 2 H+ + 12alpha,13alpha-Dihydroxyfumitremorgin C + 2 oxidized [NADPH--hemoprotein reductase] (rxn50449)